Biotin biosynthesis in Escherichia coli O45:K1 (strain S88 / ExPEC)

Class: Cofactor biosynthesis

Member: 8-amino-7-oxononanoate synthase, gene bioF (ECS88_0793), UniProt B7MGN4, EC 2.3.1.47
  6-carboxyhexanoyl-[ACP] + L-alanine + H(+) = (8S)-8-amino-7-oxononanoate + holo-[ACP] + CO2 [RHEA:42288]
  Cofactors: pyridoxal 5'-phosphate
  Function: Catalyzes the decarboxylative condensation of pimeloyl-[acyl-carrier protein] and L-alanine to produce 8-amino-7-oxononanoate (AON), [acyl-carrier protein], and carbon dioxide.
  Evidence for the pathway: by sequence model
Member: Pimeloyl-[acyl-carrier protein] methyl ester esterase, gene bioH (ECS88_3799), UniProt B7MDN8, EC 3.1.1.85
  6-carboxyhexanoyl-[ACP] methyl ester + H2O = 6-carboxyhexanoyl-[ACP] + methanol + H(+) [RHEA:42700]
  Location: Cytoplasm
  Evidence for the pathway: by sequence model

Sub-pathway: biotin from 7,8-diaminononanoate
Step 2 of 2: Biotin synthase, gene bioB (ECS88_0792), UniProt B7MGN3, EC 2.8.1.6
  (4R,5S)-dethiobiotin + (sulfur carrier)-SH + 2 reduced [2Fe-2S]-[ferredoxin] + 2 S-adenosyl-L-methionine = (sulfur carrier)-H + biotin + 2 5'-deoxyadenosine + 2 L-methionine + 2 oxidized [2Fe-2S]-[ferredoxin] [RHEA:22060]
  Cofactors: [4Fe-4S] cluster, [2Fe-2S] cluster
  Evidence for the pathway: by sequence model
